Activation, LXR leads to Activation, FAS
Key event relationship 175, AOP-Wiki
Upstream event: Activation, LXR
Downstream event: Activation, FAS

Part of:
- LXR activation leading to hepatic steatosis (AOP 34)